acylpyruvate hydrolase
KEGG ortholog K01557
Symbol: FAHD1
EC: 3.7.1.5

[Reactions catalysed]
* 3-Fumarylpyruvate + H2O <=> Fumarate + Pyruvate (R01085)

[Pathways]
* Tyrosine metabolism (map00350)
* Metabolic pathways (map01100)
* Microbial metabolism in diverse environments (map01120)

[Functional classification]
* Enzymes > 3. Hydrolases > 3.7  Acting on carbon-carbon bonds > 3.7.1  In ketonic substances > 3.7.1.5  acylpyruvate hydrolase

[Genes in model organisms]
* Homo sapiens (human): FAHD1
* Mus musculus (house mouse): Fahd1
* Drosophila melanogaster (fruit fly): CG5793
* Caenorhabditis elegans (nematode): fahd-1
* Saccharomyces cerevisiae (budding yeast): FMP41
* Arabidopsis thaliana (thale cress): AT3G16700, AT4G15940
* Rattus norvegicus (rat): Fahd1
* Danio rerio (zebrafish): fahd1
* Oryza sativa japonica (Japanese rice): 4334655, 9266575

[Cross-references]
* COG: COG0179
* GO: 0047621

[References]
* Pircher H et al. Identification of human fumarylacetoacetate hydrolase domain-containing protein 1 (FAHD1) as a novel mitochondrial acylpyruvase. J Biol Chem 286:36500-8 (2011) doi:10.1074/jbc.M111.264770
